Tpm1 (MGI:MGI:98809)
GO-CAM causal activity model. Organism: Mus musculus.

Annotated activities:
- Tpm1 has actin filament binding; occurs in osteoclast [direct assay: PMID 16765662]
- Tpm1 acts causally upstream of or within in utero embryonic development [mutant phenotype: PMID 9440710]
- Tpm1 acts causally upstream of or within embryo development [mutant phenotype: PMID 9400381]
- Tpm1 has structural constituent of cytoskeleton [author statement supported by traceable reference: PMID 8618961]
Other statements:
- Tpm1 (located in cytoplasm (part of osteoclast)) [direct assay: PMID 16765662]
- Tpm1 (located in myofibril (part of heart)) [direct assay: PMID 9440710]
- Tpm1 (located in myofibril (part of ventricle cardiac muscle)) [direct assay: PMID 11356630]
- Tpm1 (part of muscle thin filament tropomyosin) [author statement supported by traceable reference: PMID 8618961]